Organism: Homo sapiens

## Subunits
Chromodomain-helicase-DNA-binding protein 4 (CHD4, UniProt Q14839), EC 3.6.4.12. Component of the histone deacetylase NuRD complex which participates in the remodeling of chromatin by deacetylating histones.
Histone deacetylase 1 (HDAC1, UniProt Q13547), EC 3.5.1.98. Responsible for the deacetylation of lysine residues on the N-terminal part of the core histones (H2A, H2B, H3 and H4). Histone deacetylation gives a tag for epigenetic repression and plays an important role in transcriptional regulation, cell cycle progression and developmental events. Histone deacetylases act via the formation of large multiprotein complexes. Deacetylates SP proteins, SP1 and SP3, and regulates their function. Component of the BRG1-RB1-HDAC1 complex, which negatively regulates the CREST-mediated transcription in resting neurons. Upon calcium stimulation, HDAC1 is released from the complex and CREBBP is recruited, which facilitates transcriptional activation. Deacetylates TSHZ3 and regulates its transcriptional repressor activity. Deacetylates 'Lys-310' in RELA and thereby inhibits the transcriptional activity of NF-kappa-B. Deacetylates NR1D2 and abrogates the effect of KAT5-mediated relieving of NR1D2 transcription repression activity. Component of a RCOR/GFI/KDM1A/HDAC complex that suppresses, via histone deacetylase (HDAC) recruitment, a number of genes implicated in multilineage blood cell development. Involved in CIART-mediated transcriptional repression of the circadian transcriptional activator: CLOCK-ARNTL/BMAL1 heterodimer. Required for the transcriptional repression of circadian target genes, such as PER1, mediated by the large PER complex or CRY1 through histone deacetylation.
Histone deacetylase 2 (HDAC2, UniProt Q92769), EC 3.5.1.98. Forms transcriptional repressor complexes by associating with MAD, SIN3, YY1 and N-COR. Interacts in the late S-phase of DNA-replication with DNMT1 in the other transcriptional repressor complex composed of DNMT1, DMAP1, PCNA, CAF1. Deacetylates TSHZ3 and regulates its transcriptional repressor activity
Methyl-CpG-binding domain protein 3 (MBD3, UniProt O95983). Acts as transcriptional repressor and plays a role in gene silencing. Does not bind to DNA by itself (PubMed:12124384). Binds to DNA with a preference for sites containing methylated CpG dinucleotides (in vitro). Binds to a lesser degree DNA containing unmethylated CpG dinucleotides (PubMed:24307175). Recruits histone deacetylases and DNA methyltransferases.
Metastasis-associated protein MTA2 (MTA2, UniProt O94776). May be involved in the regulation of gene expression as repressor and activator. The repression might be related to covalent modification of histone proteins.
Histone-binding protein RBBP4 (RBBP4, UniProt Q09028). Core histone-binding subunit that may target chromatin assembly factors, chromatin remodeling factors and histone deacetylases to their histone substrates in a manner that is regulated by nucleosomal DNA. Component of several complexes which regulate chromatin metabolism. These include the chromatin assembly factor 1 (CAF-1) complex, which is required for chromatin assembly following DNA replication and DNA repair; the core histone deacetylase (HDAC) complex, which promotes histone deacetylation and consequent transcriptional repression; the nucleosome remodeling and histone deacetylase complex (the NuRD complex), which promotes transcriptional repression by histone deacetylation and nucleosome remodeling; the PRC2/EED-EZH2 complex, which promotes repression of homeotic genes during development; and the NURF (nucleosome remodeling factor) complex.
Histone-binding protein RBBP7 (RBBP7, UniProt Q16576). Core histone-binding subunit that may target chromatin remodeling factors, histone acetyltransferases and histone deacetylases to their histone substrates in a manner that is regulated by nucleosomal DNA. Component of several complexes which regulate chromatin metabolism. These include the type B histone acetyltransferase (HAT) complex, which is required for chromatin assembly following DNA replication; the core histone deacetylase (HDAC) complex, which promotes histone deacetylation and consequent transcriptional repression; the nucleosome remodeling and histone deacetylase complex (the NuRD complex), which promotes transcriptional repression by histone deacetylation and nucleosome remodeling; and the PRC2/EED-EZH2 complex, which promotes repression of homeotic genes during development; and the NURF (nucleosome remodeling factor) complex.

Enzyme or complex: MTA2 complex